Reaction catalysed:
- methylamine + L-glutamate + ATP = N(5)-methyl-L-glutamine + ADP + phosphate + H(+)
Rhea reactions: methylamine + L-glutamate + ATP = N(5)-methyl-L-glutamine + ADP + phosphate + H(+) (RHEA:17117)
Cofactors recorded on its proteins: Mg(2+) (2)

Swiss-Prot proteins (2 in 2 organisms):
- Methyloversatilis universalis (strain ATCC BAA-1314 / DSM 25237 / JCM 13912 / CCUG 52030 / FAM5): gms (F5RH07)
- Methylovorus mays: A9ZPH9

This is EC 6.3.4.12, glutamate--methylamine ligase.
Other names: gamma-glutamylmethylamide synthetase
Class: Ligases (EC 6.-.-.-) > Forming carbon-nitrogen bonds (EC 6.3.-.-) > Other carbon--nitrogen ligases (EC 6.3.4.-)
